Regulon: NsrR regulon
Organism: Caulobacter sp. K31
Source: RegPrecise 3
Regulator type: Transcription factor
Regulation mode: repressor
Size: 3 genes in 2 operons
Method: comparative genomics reconstruction; positions are relative to the first gene's start codon
Biological process: Nitrosative stress response
Effector: Nitric oxide
Regulator family: Rrf2
Regulator locus tag: Caul_0854
Regulog: NsrR - Caulobacterales

Regulated operons:
- PF09313-hmp. Site: AGATGCATTTGATAAGCATCA at -34 (score 4.9). Genes: PF09313 (Caul_0855): Truncated hemoglobins; hmp (Caul_0856): Flavohemoprotein (Hemoglobin-like protein) (Flavohemoglobin) (Nitric oxide dioxygenase) (EC 1.14.12.17).
- nsrR. Site: TGATGCTTATCAAATGCATCT at -109 (score 4.9). Genes: nsrR (Caul_0854): Nitrite-sensitive transcriptional repressor NsrR.
